Pathway figure: Metabolomics Reveals that Hepatic Stearoyl-CoA Desaturase 1 Downregulation Exacerbates Inflammation and Acute Colitis
Paper: Metabolomics Reveals that Hepatic Stearoyl-CoA Desaturase 1 Downregulation Exacerbates Inflammation and Acute Colitis. Chi Chen, et al. Cell Metab. ;7(2):135-147. PMC2276699, F7

Caption: Red represents proinflammatory signaling; green represents anti-inflammatory signaling. Solid lines indicate known pathways; the dashed line denotes a putative pathway.
